A human disease entry

## Genes
  (CDLS1) NIPBL (NIPBL cohesin loading factor)
  (CDLS2) SMC1A (structural maintenance of chromosomes 1A)
  (CDLS3) SMC3 (structural maintenance of chromosomes 3)
  (CDLS4) RAD21 (RAD21 cohesin complex component)
  (CDLS5) HDAC8 (histone deacetylase 8)
  (CDLS6) BRD4 (bromodomain containing 4)
  (CDLS7) MAU2 (MAU2 sister chromatid cohesion factor)

## Pathways
  Cell cycle (hsa04110)
  Oocyte meiosis (hsa04114)

## Networks
  Chromosome cohesion and segregation (nt06512)

This disease is Cornelia de Lange syndrome.
KEGG disease H00631
Category: Congenital malformation

Cornelia de Lange syndrome (CdLS) is a heterogeneous developmental disorder characterized by facial dysmorphia, upper limb defects, hirsutism, and gastrointestinal abnormalities. About 65% of patients harbor mutations in genes that encode subunits or regulators of the cohesin complex, including NIPBL, SMC1A, SMC3, RAD21, and HDAC8.

## Classification
  Human diseases in ICD-11 classification > 20 Developmental anomalies > Multiple developmental anomalies or syndromes > LD2F  Syndromes with multiple structural anomalies, without predominant body system involvement
  Pathway-based classification of diseases > Cellular processes > nt06512  Chromosome cohesion and segregation

## Cross-references
  ICD-11: LD2F.1Y
  MeSH: D003635
  OMIM: 122470 300590 610759 614701 300882 620568 621570

## References
  Liu J and Krantz ID. Cornelia de Lange syndrome, cohesin, and beyond. Clin Genet 76:303-14 (2009) PMID:19793304 [gene, desription]
  Ratajska M et al. Cornelia de Lange syndrome case due to genomic rearrangements including NIPBL. Eur J Med Genet 53:378-82 (2010) PMID:20727427 [CDLS1]
  Mannini L et al. Spectrum and consequences of SMC1A mutations: the unexpected involvement of a core component of cohesin in human disease. Hum Mutat 31:5-10 (2010) PMID:19842212 [CDLS2]
  Revenkova E et al. Cornelia de Lange syndrome mutations in SMC1A or SMC3 affect binding to DNA. Hum Mol Genet 18:418-27 (2009) PMID:18996922 [CDLS2 CDLS3]
  Deardorff MA et al. RAD21 mutations cause a human cohesinopathy. Am J Hum Genet 90:1014-27 (2012) PMID:22633399 [CDLS4]
  Deardorff MA et al. HDAC8 mutations in Cornelia de Lange syndrome affect the cohesin acetylation cycle. Nature 489:313-7 (2012) PMID:22885700 [CDLS5]
  Olley G et al. BRD4 interacts with NIPBL and BRD4 is mutated in a Cornelia de Lange-like syndrome. Nat Genet 50:329-332 (2018) PMID:29379197 [CDLS6]
  Parenti I et al. MAU2 and NIPBL Variants Impair the Heterodimerization of the Cohesin Loader Subunits and Cause Cornelia de Lange Syndrome. Cell Rep 31:107647 (2020) PMID:32433956 [CDLS7]
